EC 2.7.1.25: adenylyl-sulfate kinase

Other names: adenosine 5'-phosphosulfate kinase; adenylylsulfate kinase; APS kinase
Class: Transferases (EC 2.-.-.-) > Transferring phosphorus-containing groups (EC 2.7.-.-) > Phosphotransferases with an alcohol group as acceptor (EC 2.7.1.-)
Reaction catalysed:
- adenosine 5'-phosphosulfate + ATP = 3'-phosphoadenylyl sulfate + ADP + H(+)
Rhea reactions: adenosine 5'-phosphosulfate + ATP = 3'-phosphoadenylyl sulfate + ADP + H(+) (RHEA:24152)
Comments:
- The human phosphoadenosine-phosphosulfate synthase (PAPS) system is a bifunctional enzyme: ATP sulfurylase, which catalyzes the formation of adenosine 5'-phosphosulfate (APS) from ATP and inorganic sulfate and the second step is catalyzed by the APS kinase portion of 3'-phosphoadenosine 5'-phosphosulfate (PAPS) synthase, which involves the formation of PAPS from enzyme bound APS and ATP.
- This is in contrast to what is found in bacteria, yeasts, fungi and plants, where the formation of PAPS is carried out by two individual polypeptides, EC 2.7.7.4 and EC 2.7.1.25.
Pathways recorded on its proteins:
- Sulfur metabolism; hydrogen sulfide biosynthesis; sulfite from sulfate (152)
- Sulfur metabolism; sulfate assimilation (7)

Swiss-Prot proteins (155 in 145 organisms):
- Acaryochloris marina (strain MBIC 11017): cysC (B0CAX3)
- Aeromonas hydrophila subsp. hydrophila (strain ATCC 7966 / DSM 30187 / BCRC 13018 / CCUG 14551 / JCM 1027 / KCTC 2358 / NCIMB 9240 / NCTC 8049): cysC (A0KP33)
- Aeromonas salmonicida (strain A449): cysC (A4SRG6)
- Aeropyrum pernix (strain ATCC 700893 / DSM 11879 / JCM 9820 / NBRC 100138 / K1): cysC (Q9YCR6)
- Aquifex aeolicus (strain VF5): sat/cysC (O67174)
- Arabidopsis thaliana (Mouse-ear cress): APK1 (Q43295), APK2 (O49196), APK3 (Q9SRW7), APK4 (Q84JF0)
- Archaeoglobus fulgidus (strain ATCC 49558 / DSM 4304 / JCM 9628 / NBRC 100126 / VC-16): cysC (O29953)
- Aspergillus nidulans (strain FGSC A4 / ATCC 38163 / CBS 112.46 / NRRL 194 / M139) (Emericella nidulans): sD (Q92203)
- Azospirillum brasilense: nodQ (P28604)
- Bacillus licheniformis (strain ATCC 14580 / DSM 13 / JCM 2505 / CCUG 7422 / NBRC 12200 / NCIMB 9375 / NCTC 10341 / NRRL NRS-1264 / Gibson 46): cysC (Q65JT8)
- Bacillus pumilus (strain SAFR-032): cysC (A8FD25)
- Bacillus subtilis (strain 168): cysC (O34577), yisZ (O06735)
- Bacillus velezensis (strain DSM 23117 / BGSC 10A6 / LMG 26770 / FZB42) (Bacillus amyloliquefaciens subsp. plantarum): cysC (A7Z4I0)
- Bacteroides fragilis (strain ATCC 25285 / DSM 2151 / CCUG 4856 / JCM 11019 / LMG 10263 / NCTC 9343 / Onslow / VPI 2553 / EN-2): cysC (Q5LES5)
- Bacteroides fragilis (strain YCH46): cysC (Q64VR1)
- Bacteroides thetaiotaomicron (strain ATCC 29148 / DSM 2079 / JCM 5827 / CCUG 10774 / NCTC 10582 / VPI-5482 / E50): cysC (Q8AAQ1)
- Buchnera aphidicola subsp. Acyrthosiphon pisum (strain APS) (Acyrthosiphon pisum symbiotic bacterium): cysC (P57497)
- Buchnera aphidicola subsp. Schizaphis graminum (strain Sg): cysC (Q8K9D4)
- Burkholderia ambifaria (strain ATCC BAA-244 / DSM 16087 / CCUG 44356 / LMG 19182 / AMMD) (Burkholderia cepacia (strain AMMD)): cysC (Q0BI00)
- Caenorhabditis elegans: pps-1 (A0A061AE05)
- Catharanthus roseus (Madagascar periwinkle) (Vinca rosea): AKN (O49204)
- Cavia porcellus (Guinea pig): PAPSS1 (O54820)
- Chloroflexus aurantiacus (strain ATCC 29364 / DSM 637 / Y-400-fl): cysC (B9LKC1)
- Citrobacter koseri (strain ATCC BAA-895 / CDC 4225-83 / SGSC4696): cysC (A8ANW4)
- Clostridium acetobutylicum (strain ATCC 824 / DSM 792 / JCM 1419 / IAM 19013 / LMG 5710 / NBRC 13948 / NRRL B-527 / VKM B-1787 / 2291 / W): cysC (Q97MT8)
- Clostridium kluyveri (strain ATCC 8527 / DSM 555 / NBRC 12016 / NCIMB 10680 / K1): cysC (A5N960)
- Cronobacter sakazakii (strain ATCC BAA-894) (Enterobacter sakazakii): cysC (A7MJ70)
- Deinococcus deserti (strain DSM 17065 / CIP 109153 / LMG 22923 / VCD115): cysC (C1CVW7)
- Deinococcus geothermalis (strain DSM 11300 / CIP 105573 / AG-3a): cysC (Q1IYI1)
- Deinococcus radiodurans (strain ATCC 13939 / DSM 20539 / JCM 16871 / CCUG 27074 / LMG 4051 / NBRC 15346 / NCIMB 9279 / VKM B-1422 / R1): cysC (P56861)
- Enterobacter sp. (strain 638): cysC (A4WDV5)
- Erwinia tasmaniensis (strain DSM 17950 / CFBP 7177 / CIP 109463 / NCPPB 4357 / Et1/99): cysC (B2VG00)
- Escherichia coli (strain 55989 / EAEC): cysC (B7LEG8)
- Escherichia coli (strain ATCC 8739 / DSM 1576 / NBRC 3972 / NCIMB 8545 / WDCM 00012 / Crooks): cysC (B1IUS9)
- Escherichia coli (strain K12 / DH10B): cysC (B1XCS6)
- Escherichia coli (strain K12 / MC4100 / BW2952): cysC (C4ZZQ4)
- Escherichia coli (strain K12): cysC (P0A6J1)
- Escherichia coli (strain SE11): cysC (B6I6E0)
- Escherichia coli (strain SMS-3-5 / SECEC): cysC (B1LQ71)
- Escherichia coli (strain UTI89 / UPEC): cysC (Q1R7U1)
- Escherichia coli O127:H6 (strain E2348/69 / EPEC): cysC (B7UHG9)
- Escherichia coli O139:H28 (strain E24377A / ETEC): cysC (A7ZQJ4)
- Escherichia coli O157:H7: cysC (P0A6J2)
- Escherichia coli O157:H7 (strain EC4115 / EHEC): cysC (B5Z3B2)
- Escherichia coli O17:K52:H18 (strain UMN026 / ExPEC): cysC (B7N6Y0)
- Escherichia coli O1:K1 / APEC: cysC (A1AEU4)
- Escherichia coli O45:K1 (strain S88 / ExPEC): cysC (B7MKM4)
- Escherichia coli O6:H1 (strain CFT073 / ATCC 700928 / UPEC): cysC (Q8FEJ2)
- Escherichia coli O6:K15:H31 (strain 536 / UPEC): cysC (Q0TEA8)
- Escherichia coli O7:K1 (strain IAI39 / ExPEC): cysC (B7NT94)
- Escherichia coli O8 (strain IAI1): cysC (B7LXG2)
- Escherichia coli O81 (strain ED1a): cysC (B7MYQ5)
- Escherichia coli O9:H4 (strain HS): cysC (A8A3M9)
- Escherichia fergusonii (strain ATCC 35469 / DSM 13698 / CCUG 18766 / IAM 14443 / JCM 21226 / LMG 7866 / NBRC 102419 / NCTC 12128 / CDC 0568-73): cysC (B7LWK5)
- Geotalea daltonii (strain DSM 22248 / JCM 15807 / FRC-32) (Geobacter daltonii): cysC (B9M543)
- Geotalea uraniireducens (strain Rf4) (Geobacter uraniireducens): cysC (A5G863)
- Gloeothece citriformis (strain PCC 7424) (Cyanothece sp. (strain PCC 7424)): cysC (B7K8N5)
- Halalkalibacterium halodurans (strain ATCC BAA-125 / DSM 18197 / FERM 7344 / JCM 9153 / C-125) (Bacillus halodurans): BH1489 (Q9KCT0), BH3385 (Q9K7H6)
- Halothermothrix orenii (strain H 168 / OCM 544 / DSM 9562): cysC (B8D0S4)
- Homo sapiens (Human): PAPSS1 (O43252), PAPSS2 (O95340)
- Klebsiella pneumoniae subsp. pneumoniae (strain ATCC 700721 / MGH 78578): cysC (A6TD42)
- Klebsiella variicola (strain 342) (Klebsiella pneumoniae): cysC (B5XV31)
- Lactiplantibacillus plantarum (strain ATCC BAA-793 / NCIMB 8826 / WCFS1) (Lactobacillus plantarum): cysC (Q88X60)
- Marinobacter nauticus (strain ATCC 700491 / DSM 11845 / VT8) (Marinobacter aquaeolei): cysC (A1U3X8)
- Microcystis aeruginosa (strain NIES-843 / IAM M-2473): cysC (B0JL16)
- Mus musculus (Mouse): Papss1 (Q60967), Papss2 (O88428)
- Mycobacterium tuberculosis (strain ATCC 25618 / H37Rv): cysNC (P9WNM5)
- Mycobacterium tuberculosis (strain CDC 1551 / Oshkosh): cysNC (P9WNM4)
- Myxococcus xanthus (strain DK1622): cysC (Q1D6P1)
- Oceanobacillus iheyensis (strain DSM 14371 / CIP 107618 / JCM 11309 / KCTC 3954 / HTE831): cysC (Q8EQN3)
- Paraburkholderia phytofirmans (strain DSM 17436 / LMG 22146 / PsJN) (Burkholderia phytofirmans): cysC (B2T3K5)
- Paraburkholderia xenovorans (strain LB400): cysC (Q13ZJ7)
- Penicillium chrysogenum (Penicillium notatum): Q12657
- Phocaeicola vulgatus (strain ATCC 8482 / DSM 1447 / JCM 5826 / CCUG 4940 / NBRC 14291 / NCTC 11154) (Bacteroides vulgatus): cysC (A6KXG9)
- Picosynechococcus sp. (strain ATCC 27264 / PCC 7002 / PR-6) (Agmenellum quadruplicatum): cysC (B1XN05)
- Prochlorococcus marinus (strain SARG / CCMP1375 / SS120): cysC (Q7VE24)
- Pseudomonas aeruginosa: P29811
- Pseudomonas aeruginosa (strain ATCC 15692 / DSM 22644 / CIP 104116 / JCM 14847 / LMG 12228 / 1C / PRS 101 / PAO1): cysC (P57702), cysNC (O50274)
- Pseudomonas entomophila (strain DSM 28517 / CCUG 61470 / CECT 7985 / L48): cysC (Q1I2K4)
- Pyrococcus abyssi (strain GE5 / Orsay): cysC (P56858)
- Rhizobium meliloti (strain 1021) (Ensifer meliloti) (Sinorhizobium meliloti): nodQ (P13442)
- Rhizobium sp. (strain BR816): nodQ (O07309)
- Rhizobium sp. (strain N33): nodQ (P72339)
- Rhizobium tropici: nodQ (P52978)
- Rhodopirellula baltica (strain DSM 10527 / NCIMB 13988 / SH1): cysC (Q7UQW3), cysNC (Q7UMW2)
- Rippkaea orientalis (strain PCC 8801 / RF-1) (Cyanothece sp. (strain PCC 8801)): cysC (B7K5B1)
- Saccharomyces bayanus (Yeast) (Saccharomyces uvarum x Saccharomyces eubayanus): MET14 (Q9HGF8)
- Saccharomyces cerevisiae (strain ATCC 204508 / S288c) (Baker's yeast): MET14 (Q02196)
- Saccharomyces pastorianus (Lager yeast) (Saccharomyces cerevisiae x Saccharomyces eubayanus): MET14 (Q9C2Y6)
- Salmonella agona (strain SL483): cysC (B5F414)
- Salmonella arizonae (strain ATCC BAA-731 / CDC346-86 / RSK2980): cysC (A9MF25)
- Salmonella choleraesuis (strain SC-B67): cysC (Q57KJ1)
- Salmonella dublin (strain CT_02021853): cysC (B5FTS8)
- Salmonella enteritidis PT4 (strain P125109): cysC (B5QW21)
- Salmonella gallinarum (strain 287/91 / NCTC 13346): cysC (B5RDQ6)
- Salmonella heidelberg (strain SL476): cysC (B4TFX0)
- Salmonella newport (strain SL254): cysC (B4T460)
- Salmonella paratyphi A (strain AKU_12601): cysC (B5BEY7)
- Salmonella paratyphi A (strain ATCC 9150 / SARB42): cysC (Q5PEH3)
- Salmonella paratyphi B (strain ATCC BAA-1250 / SPB7): cysC (A9N2D7)
- Salmonella paratyphi C (strain RKS4594): cysC (C0PXB0)
- Salmonella schwarzengrund (strain CVM19633): cysC (B4TTW4)
- Salmonella typhi: cysC (P63890)
- Salmonella typhimurium (strain LT2 / SGSC1412 / ATCC 700720): cysC (P63889)
- Schizosaccharomyces pombe (strain 972 / ATCC 24843) (Fission yeast): met14 (Q9P7G9)
- Shewanella amazonensis (strain ATCC BAA-1098 / SB2B): cysC (A1S9N4)
- Shewanella baltica (strain OS155 / ATCC BAA-1091): cysC (A3D819)
- Shewanella baltica (strain OS185): cysC (A6WJU6)
- Shewanella baltica (strain OS195): cysC (A9L392)
- Shewanella baltica (strain OS223): cysC (B8EE63)
- Shewanella denitrificans (strain OS217 / ATCC BAA-1090 / DSM 15013): cysC (Q12QM6)
- Shewanella frigidimarina (strain NCIMB 400): cysC (Q07Y94)
- Shewanella halifaxensis (strain HAW-EB4): cysC (B0TTD2)
- Shewanella oneidensis (strain ATCC 700550 / JCM 31522 / CIP 106686 / LMG 19005 / NCIMB 14063 / MR-1): cysC (Q8EB13)
- Shewanella pealeana (strain ATCC 700345 / ANG-SQ1): cysC (A8H0A6)
- Shewanella putrefaciens (strain CN-32 / ATCC BAA-453): cysC (A4Y9X0)
- Shewanella sp. (strain ANA-3): cysC (A0KTI5)
- Shewanella sp. (strain MR-4): cysC (Q0HFM7)
- Shewanella sp. (strain MR-7): cysC (Q0HYA3)
- Shewanella sp. (strain W3-18-1): cysC (A1RGG0)
- Shigella boydii serotype 18 (strain CDC 3083-94 / BS512): cysC (B2TZI1)
- Shigella boydii serotype 4 (strain Sb227): cysC (Q31XB2)
- Shigella dysenteriae serotype 1 (strain Sd197): cysC (Q32CI0)
- Shigella flexneri: cysC (Q83JX9)
- Shigella flexneri serotype 5b (strain 8401): cysC (Q0T1I1)
- Shigella sonnei (strain Ss046): cysC (Q3YYB2)
- Sorangium cellulosum (strain So ce56) (Polyangium cellulosum (strain So ce56)): sat1/cysC1 (A9ENT2), sat2/cysC2 (A9G7W0)
- Staphylococcus carnosus (strain TM300): cysC (B9DLK2)
- Staphylococcus epidermidis (strain ATCC 12228 / FDA PCI 1200): cysC (Q8CR04)
- Staphylococcus epidermidis (strain ATCC 35984 / DSM 28319 / BCRC 17069 / CCUG 31568 / BM 3577 / RP62A): cysC (Q5HL02)
- Staphylococcus haemolyticus (strain JCSC1435): cysC (Q4L9E6)
- Staphylococcus saprophyticus subsp. saprophyticus (strain ATCC 15305 / DSM 20229 / NCIMB 8711 / NCTC 7292 / S-41): cysC (Q49UM5)
- Synechococcus sp. (strain JA-2-3B'a(2-13)) (Cyanobacteria bacterium Yellowstone B-Prime): cysC (Q2JLM3)
- Synechococcus sp. (strain JA-3-3Ab) (Cyanobacteria bacterium Yellowstone A-Prime): cysC (Q2JUC0)
- Synechocystis sp. (strain ATCC 27184 / PCC 6803 / Kazusa): cysC (P72940)
- Thermodesulfovibrio yellowstonii (strain ATCC 51303 / DSM 11347 / YP87): cysC (B5YJA6)
- Thermosynechococcus vestitus (strain NIES-2133 / IAM M-273 / BP-1): cysC (Q8DJ87)
- Urechis caupo (Innkeeper worm) (Spoonworm): Q27128
- Vibrio cholerae serotype O1 (strain ATCC 39315 / El Tor Inaba N16961): cysC (Q9KP21)
- Vibrio parahaemolyticus serotype O3:K6 (strain RIMD 2210633): cysC (Q87SX6)
- Vibrio vulnificus (strain CMCP6): cysC (Q8DE75)
- Vibrio vulnificus (strain YJ016): cysC (Q7MPF0)
- Xylella fastidiosa (strain 9a5c): cysNC (Q9PD78)
- Xylella fastidiosa (strain Temecula1 / ATCC 700964): cysNC (Q87DG7)
- Yersinia pestis: cysC (Q8ZBP3)
